A mathematical model

Component membrane
  values: V = -86.2 millivolt, R = 8314.47 joule per mole kelvin, T = 310 kelvin, F = 96485.3 coulomb per millimole, Cm = 0.185 microF, V_c = 0.016404 micrometre3, stim_start = 10 millisecond, stim_period = 1000 millisecond, stim_duration = 1 millisecond, stim_amplitude = 52 picoA per picoF
  i_Stim = {-stim_amplitude if time - floor(time / stim_period) * stim_period >= stim_start and time - floor(time / stim_period) * stim_period <= stim_start + stim_duration; otherwise 0}
  d(V)/dtime = (-1) / 1 * (i_K1 + i_to + i_Kr + i_Ks + i_CaL + i_NaK + i_Na + i_b_Na + i_NaCa + i_b_Ca + i_p_K + i_p_Ca + i_Stim)
Component reversal_potentials
  values: P_kna = 0.03
  E_Na = R * T / F * ln(Na_o / Na_i)
  E_K = R * T / F * ln(K_o / K_i)
  E_Ks = R * T / F * ln((K_o + P_kna * Na_o) / (K_i + P_kna * Na_i))
  E_Ca = 0.5 * R * T / F * ln(Ca_o / Ca_i)
Component inward_rectifier_potassium_current
  values: g_K1 = 5.405 nanoS per picoF
  alpha_K1 = 0.1 / (1 + exp(0.06 * (V - E_K - 200)))
  beta_K1 = (3 * exp(0.0002 * (V - E_K + 100)) + exp(0.1 * (V - E_K - 10))) / (1 + exp((-0.5) * (V - E_K)))
  xK1_inf = alpha_K1 / (alpha_K1 + beta_K1)
  i_K1 = g_K1 * xK1_inf * sqrt(K_o / 5.4) * (V - E_K)
Component rapid_time_dependent_potassium_current
  values: g_Kr = 0.096 nanoS per picoF
  i_Kr = g_Kr * sqrt(K_o / 5.4) * Xr1 * Xr2 * (V - E_K)
Component rapid_time_dependent_potassium_current_Xr1_gate
  values: Xr1 = 0
  xr1_inf = 1 / (1 + exp((-26 - V) / 7))
  alpha_xr1 = 450 / (1 + exp((-45 - V) / 10))
  beta_xr1 = 6 / (1 + exp((V + 30) / 11.5))
  tau_xr1 = 1 * alpha_xr1 * beta_xr1
  d(Xr1)/dtime = (xr1_inf - Xr1) / tau_xr1
Component rapid_time_dependent_potassium_current_Xr2_gate
  values: Xr2 = 1
  xr2_inf = 1 / (1 + exp((V + 88) / 24))
  alpha_xr2 = 3 / (1 + exp((-60 - V) / 20))
  beta_xr2 = 1.12 / (1 + exp((V - 60) / 20))
  tau_xr2 = 1 * alpha_xr2 * beta_xr2
  d(Xr2)/dtime = (xr2_inf - Xr2) / tau_xr2
Component slow_time_dependent_potassium_current
  values: g_Ks = 0.062 nanoS per picoF
  i_Ks = g_Ks * Xs^2 * (V - E_Ks)
Component slow_time_dependent_potassium_current_Xs_gate
  values: Xs = 0
  xs_inf = 1 / (1 + exp((-5 - V) / 14))
  alpha_xs = 1100 / sqrt(1 + exp((-10 - V) / 6))
  beta_xs = 1 / (1 + exp((V - 60) / 20))
  tau_xs = 1 * alpha_xs * beta_xs
  d(Xs)/dtime = (xs_inf - Xs) / tau_xs
Component fast_sodium_current
  values: g_Na = 14.838 nanoS per picoF
  i_Na = g_Na * m^3 * h * j * (V - E_Na)
Component fast_sodium_current_m_gate
  values: m = 0
  m_inf = 1 / (1 + exp((-56.86 - V) / 9.03))^2
  alpha_m = 1 / (1 + exp((-60 - V) / 5))
  beta_m = 0.1 / (1 + exp((V + 35) / 5)) + 0.1 / (1 + exp((V - 50) / 200))
  tau_m = 1 * alpha_m * beta_m
  d(m)/dtime = (m_inf - m) / tau_m
Component fast_sodium_current_h_gate
  values: h = 0.75
  h_inf = 1 / (1 + exp((V + 71.55) / 7.43))^2
  alpha_h = {0.057 * exp((-(V + 80)) / 6.8) if V < -40; otherwise 0}
  beta_h = {2.7 * exp(0.079 * V) + 310000 * exp(0.3485 * V) if V < -40; otherwise 0.77 / (0.13 * (1 + exp((V + 10.66) / (-11.1))))}
  tau_h = 1 / (alpha_h + beta_h)
  d(h)/dtime = (h_inf - h) / tau_h
Component fast_sodium_current_j_gate
  values: j = 0.75
  j_inf = 1 / (1 + exp((V + 71.55) / 7.43))^2
  alpha_j = {((-25428) * exp(0.2444 * V) - 6.948e-06 * exp((-0.04391) * V)) * (V + 37.78) / 1 / (1 + exp(0.311 * (V + 79.23))) if V < -40; otherwise 0}
  beta_j = {0.02424 * exp((-0.01052) * V) / (1 + exp((-0.1378) * (V + 40.14))) if V < -40; otherwise 0.6 * exp(0.057 * V) / (1 + exp((-0.1) * (V + 32)))}
  tau_j = 1 / (alpha_j + beta_j)
  d(j)/dtime = (j_inf - j) / tau_j
Component sodium_background_current
  values: g_bna = 0.00029 nanoS per picoF
  i_b_Na = g_bna * (V - E_Na)
Component L_type_Ca_current
  values: g_CaL = 0.000175 litre per farad second
  i_CaL = g_CaL * d * f * fCa * 4 * V * F^2 / (R * T) * (Ca_i * exp(2 * V * F / (R * T)) - 0.341 * Ca_o) / (exp(2 * V * F / (R * T)) - 1)
Component L_type_Ca_current_d_gate
  values: d = 0
  d_inf = 1 / (1 + exp((-5 - V) / 7.5))
  alpha_d = 1.4 / (1 + exp((-35 - V) / 13)) + 0.25
  beta_d = 1.4 / (1 + exp((V + 5) / 5))
  gamma_d = 1 / (1 + exp((50 - V) / 20))
  tau_d = 1 * alpha_d * beta_d + gamma_d
  d(d)/dtime = (d_inf - d) / tau_d
Component Figure_2A
  values: V = -60 millivolt, initial = 1
  d_inf = 1 / (1 + exp((-5 - V) / 7.5))
  d(V)/dtime = initial
Component L_type_Ca_current_f_gate
  values: f = 1
  f_inf = 1 / (1 + exp((V + 20) / 7))
  tau_f = 1125 * exp((-(V + 27)^2) / 240) + 80 + 165 / (1 + exp((25 - V) / 10))
  d(f)/dtime = (f_inf - f) / tau_f
Component Figure_2B
  values: V = -80 millivolt, f = 1, initial = 1
  f_inf = 1 / (1 + exp((V + 20) / 7))
  d(V)/dtime = initial
Component L_type_Ca_current_fCa_gate
  values: fCa = 1, tau_fCa = 2 millisecond
  alpha_fCa = 1 / (1 + (Ca_i / 0.000325)^8)
  beta_fCa = 0.1 / (1 + exp((Ca_i - 0.0005) / 0.0001))
  gama_fCa = 0.2 / (1 + exp((Ca_i - 0.00075) / 0.0008))
  fCa_inf = (alpha_fCa + beta_fCa + gama_fCa + 0.23) / 1.46
  d_fCa = (fCa_inf - fCa) / tau_fCa
  d(fCa)/dtime = {0 if fCa_inf > fCa and V > -60; otherwise d_fCa}
Component calcium_background_current
  values: g_bca = 0.000592 nanoS per picoF
  i_b_Ca = g_bca * (V - E_Ca)
Component transient_outward_current
  values: g_to = 0.294 nanoS per picoF
  i_to = g_to * r * s * (V - E_K)
Component transient_outward_current_s_gate
  values: s = 1
  s_inf = 1 / (1 + exp((V + 20) / 5))
  tau_s = 85 * exp((-(V + 45)^2) / 320) + 5 / (1 + exp((V - 20) / 5)) + 3
  d(s)/dtime = (s_inf - s) / tau_s
Component transient_outward_current_r_gate
  values: r = 0
  r_inf = 1 / (1 + exp((20 - V) / 6))
  tau_r = 9.5 * exp((-(V + 40)^2) / 1800) + 0.8
  d(r)/dtime = (r_inf - r) / tau_r
Component sodium_potassium_pump_current
  values: P_NaK = 1.362 picoA per picoF, K_mk = 1 millimolar, K_mNa = 40 millimolar
  i_NaK = P_NaK * K_o / (K_o + K_mk) * Na_i / (Na_i + K_mNa) / (1 + 0.1245 * exp((-0.1) * V * F / (R * T)) + 0.0353 * exp((-V) * F / (R * T)))
Component sodium_calcium_exchanger_current
  values: K_NaCa = 1000 picoA per picoF, K_sat = 0.1, alpha = 2.5, gamma = 0.35, Km_Ca = 1.38 millimolar, Km_Nai = 87.5 millimolar
  i_NaCa = K_NaCa * (exp(gamma * V * F / (R * T)) * Na_i^3 * Ca_o - exp((gamma - 1) * V * F / (R * T)) * Na_o^3 * Ca_i * alpha) / ((Km_Nai^3 + Na_o^3) * (Km_Ca + Ca_o) * (1 + K_sat * exp((gamma - 1) * V * F / (R * T))))
Component calcium_pump_current
  values: g_pCa = 0.825 picoA per picoF, K_pCa = 0.0005 millimolar
  i_p_Ca = g_pCa * Ca_i / (Ca_i + K_pCa)
Component potassium_pump_current
  values: g_pK = 0.0146 nanoS per picoF
  i_p_K = g_pK * (V - E_K) / (1 + exp((25 - V) / 5.98))
Component calcium_dynamics
  values: Ca_i = 0.0002 millimolar, Ca_o = 2 millimolar, Ca_SR = 0.2 millimolar, g = 1, tau_g = 2 millisecond, a_rel = 0.016464 millimolar per millisecond, b_rel = 0.25 millimolar, c_rel = 0.008232 millimolar per millisecond, K_up = 0.00025 millimolar, V_leak = 8e-05 per millisecond, Vmax_up = 0.000425 millimolar per millisecond, Buf_c = 0.15 millimolar, K_buf_c = 0.001 millimolar, Buf_sr = 10 millimolar, K_buf_sr = 0.3 millimolar, V_sr = 0.001094 micrometre3
  i_rel = (a_rel * Ca_SR^2 / (b_rel^2 + Ca_SR^2) + c_rel) * d * g
  i_up = Vmax_up / (1 + K_up^2 / Ca_i^2)
  i_leak = V_leak * (Ca_SR - Ca_i)
  g_inf = {1 / (1 + (Ca_i / 0.00035)^6) if Ca_i < 0.00035; otherwise 1 / (1 + (Ca_i / 0.00035)^16)}
  d_g = (g_inf - g) / tau_g
  d(g)/dtime = {0 if g_inf > g and V > -60; otherwise d_g}
  Ca_i_bufc = 1 / (1 + Buf_c * K_buf_c / (Ca_i + K_buf_c)^2)
  Ca_sr_bufsr = 1 / (1 + Buf_sr * K_buf_sr / (Ca_SR + K_buf_sr)^2)
  d(Ca_i)/dtime = Ca_i_bufc * (i_leak - i_up + i_rel - 1 * (i_CaL + i_b_Ca + i_p_Ca - 2 * i_NaCa) / (2 * 1 * V_c * F) * Cm)
  d(Ca_SR)/dtime = Ca_sr_bufsr * V_c / V_sr * (i_up - (i_rel + i_leak))
Component sodium_dynamics
  values: Na_i = 11.6 millimolar, Na_o = 140 millimolar
  d(Na_i)/dtime = (-1) * (i_Na + i_b_Na + 3 * i_NaK + 3 * i_NaCa) * Cm / (1 * V_c * F)
Component potassium_dynamics
  values: K_i = 138.3 millimolar, K_o = 5.4 millimolar
  d(K_i)/dtime = (-1) * (i_K1 + i_to + i_Kr + i_Ks + i_p_K + i_Stim - 2 * i_NaK) * Cm / (1 * V_c * F)

This is tentusscher_2004_mcell (CellML model, repository nickerso/Ten-Tusscher).

Publication: PMID 14656705

This variant describes the human cardiac M-cell, as described in ten Tusscher et al. 2004